Curated chemical-gene interactions, Comparative Toxicogenomics Database
Organism: Homo sapiens

The compound results in increased expression of protein:
- ADRA2A (PMID 2829625)
- REN (PMID 6578003)

The compound affects the expression of mRNA:
- ARHGAP45, HLA-DOA (PMID 25811541)

Interactions in context:
- the compound inhibits the reaction [SLC22A2 protein results in increased uptake of 4-(4-dimethylaminostyryl)-1-methylpyridinium] (PMID 21599003)

Effects on cell and tissue processes:
- the compound results in increased apoptotic process, in Hep G2 Cells (PMID 16556441)
- the compound results in decreased glomerular filtration, in Kidney (PMID 6468469)
- the compound results in increased positive regulation of urine volume, in Urinary Tract (PMID 4077233)
- [Amlodipine co-treated with the compound] results in decreased regulation of blood pressure, in Cardiovascular System (PMID 18388088)
- [imidapril co-treated with the compound] results in decreased regulation of blood pressure, in Cardiovascular System (PMID 18388088)
- [the compound co-treated with Pindolol] results in decreased regulation of blood pressure, in Blood Vessels (PMID 6578003)
- [the compound co-treated with Propranolol] results in decreased regulation of blood pressure, in Cardiovascular System (PMID 2184654)
- the compound inhibits the reaction [Norepinephrine results in increased regulation of blood pressure], in Cardiovascular System (PMID 6352188)
- the compound results in decreased regulation of blood pressure, in Cardiovascular System (PMID 15257186, 16451099, 17198918)
- the compound results in decreased regulation of blood pressure, in Blood Vessels (PMID 6578003)
- Methyldopa promotes the reaction [the compound results in decreased regulation of blood pressure], in Cardiovascular System (PMID 4077233)
- [Perindopril co-treated with the compound] results in decreased regulation of blood pressure, in Cardiovascular System (PMID 16208150)
- the compound results in decreased vasoconstriction, in Blood Vessels (PMID 4077233)

Compound: Indapamide (MeSH D007190)
